EC 2.1.2.1: glycine hydroxymethyltransferase (BRENDA) (part 6 of 11)
Reaction: 5,10-methylenetetrahydrofolate + glycine + H2O = tetrahydrofolate + L-serine

Protein in Danio rerio: Q2TL58 (AB strain) [Chang 2006]; shmt2 (A9LDD9), shmt1 (Q7SXN1) [Chang 2007]
Substrates and products in Danio rerio: L-serine + tetrahydrofolate -> glycine + 5,10-methylenetetrahydrofolate + H2O [Chang 2006]; 5,10-methylenetetrahydrofolate + glycine + H2O <=> tetrahydrofolate + L-serine [Chang 2007]
Cofactors in Danio rerio: pyridoxal 5'-phosphate [Chang 2007]
Activators (+) in Danio rerio: higher concentrations of IPTG, increased induction temperature and/or prolonged induction time increase the ratio of insoluble and soluble SHMT-1 [Chang 2006]
Inhibitors (-) in Danio rerio: leucovorin (leucovorin (N5-CHO-THF) exhibits a differential inhibition pattern: it significantly inhibits the aldol cleavage of serine catalyzed by zebrafish cytosolic SHMT but it inhibits to a lesser extent the reaction catalyzed by the mitochondrial isozyme. Approximately 70% and 30% inhibition are observed for zebrafish cytosolic- and zebrafish mitochondrial SHMT activities, respectively, in the presence of 70 mM leucovorin. An even larger difference between both isoenzymes is observed when the inhibition is assayed in the presence of 50 mM serine; leucovorin (N5-CHO-THF) exhibits a differential inhibition pattern: it significantly inhibits the aldol cleavage of serine catalyzed by zebrafish cytosolic SHMT but it inhibits to a lesser extent the reaction catalyzed by the mitochondrial isozyme. Approximately 70% and 30% inhibition are observed for zebrafish cytosolic- and zebrafish mitochondrial SHMT activities, respectively, in the presence of 70 mM leucovorin. An even larger difference between both isoenzymes is observed when the inhibition is assayed in the presence of 50 mM serine) [Chang 2007]
IC50 in Danio rerio: 30 mM for leucovorin [Chang 2007]; 70 mM for leucovorin [Chang 2007]
KM in Danio rerio: 0.22 mM for L-serine [Chang 2006]; 0.43 mM for serine [Chang 2007]
kcat in Danio rerio: 5.85 s-1 for L-serine [Chang 2006]; 8.95 s-1 for serine [Chang 2007]
Specific activity in Danio rerio: 5.46 µmol/min/mg (purified enzyme) [Chang 2006]
Localisation in Danio rerio: cytosol [Chang 2006]; cytosol (zcSHMT is detected in the cytosol as well as in the nucleus) [Chang 2007]; mitochondrion (peptide sequence alignment with the known SHMT from other species and the prospective zebrafish cytosolic SHMT as well as signal prediction software reveals a potential mitochondrial signal peptide cleavage site between residues 20 and 30) [Chang 2007]; nucleus (zcSHMT is detected in the cytosol as well as in the nucleus) [Chang 2007]
Source tissue in Danio rerio: embryo [Chang 2006]; heart (elevated mRNA expression detected by RT-PCT) [Chang 2007]; liver (elevated mRNA expression detected by RT-PCT. Strong protein expression detected by western blotting) [Chang 2007]; liver (siginificant protein expression detected by Western Blotting only in liver and ovary) [Chang 2007]; RT-PCR results show that zmSHMT mRNA is evenly distributed among tissues. However zmSHMT protein expression does not correspond to the detected mRNA expression detected in most tissues [Chang 2007]; ovary (elevated mRNA expression detected by RT-PCT. Strong protein expression detected by western blotting) [Chang 2007]; ovary (siginificant protein expression detected by Western Blotting only in liver and ovary) [Chang 2007]
Subunits in Danio rerio: tetramer (x * 53000, SDS-PAGE, x * 53317, sequence analysis) [Chang 2006]; tetramer (4 * 50000, gel filtration) [Chang 2007]
Molecular weight in Danio rerio: 53000 Da (x * 53000, SDS-PAGE, x * 53317, sequence analysis) [Chang 2006]; 53317 Da (x * 53000, SDS-PAGE, x * 53317, sequence analysis) [Chang 2006]; 200000 Da (gel filtration, holo- and apoenzyme) [Chang 2006]; 50000 Da (SDS-PAGE) [Chang 2007]
pH optimum in Danio rerio: 7 (assay at) [Chang 2007]
Temperature optimum in Danio rerio: 30 °C (assay at) [Chang 2007]
Temperature range in Danio rerio: 28-37 °C [Chang 2006]
Storage in Danio rerio: -20 or -80°C, 10% glycerol, for at least 6 months [Chang 2006]; -20°C (or -80°C), in the presence of 10% glycerol, for at least 6 months, no significant change in catalytic activity [Chang 2007]
Cloning in Danio rerio: into pET43.1a vector and transformed into Escherichia coli HMS174(DE3) cells [Chang 2006]; expressed in Escherichia coli [Chang 2007]
Purification in Danio rerio: three-step purification, gel filtration, 14.8fold, more than 95% pure [Chang 2006]; using a 30 to 50% ammonium sulfate precipitation, gel filtration and chromatography on CM-Sephadex columns. From 2 liters of cells, approximately 43 mg of pure zmSHMT is obtained with an overall yield of 90% [Chang 2007]
Application in Danio rerio: medicine (animal model for drug screening of SHMT) [Chang 2006]
Names used in Danio rerio: serine hydroxymethyltransferase [Chang 2006]; SHMT-1 [Chang 2006]; zcSHMT [Chang 2007]; zebrafish cytosolic serine hydroxymethyltransferase [Chang 2007]; zebrafish mitochondiral serine hydroxymethyltransferase [Chang 2007]; zmSHMT [Chang 2007]

Protein in Macaca radiata: Bonnet monkey [Ramesh 1980a, Ramesh 1980b]
Reaction and mechanism in Macaca radiata: 5,10-methylenetetrahydrofolate + glycine + H2O = tetrahydrofolate + L-serine (mechanism) [Ramesh 1980a, Ramesh 1980b]
Natural substrates and products in Macaca radiata: L-serine + tetrahydrofolate -> glycine + 5,10-methylenetetrahydrofolate + H2O (regulatory protein) [Ramesh 1980a]
Substrates and products in Macaca radiata: L-serine + tetrahydrofolate -> glycine + 5,10-methylenetetrahydrofolate + H2O [Ramesh 1980a]; insoluble enzyme/antibody-complex shows 90% of original activity [Ramesh 1980a]; L-serine + tetrahydrofolate <=> glycine + 5,10-methylenetetrahydrofolate + H2O [Ramesh 1980b]
Cofactors in Macaca radiata: pyridoxal 5'-phosphate (requirement, 4 mol per mol enzyme) [Ramesh 1980a]; tetrahydrofolate [Ramesh 1980a]
Activators (+) in Macaca radiata: in the presence of 1mM dithiothreitol + 1mM pyridoxal 5-phosphate + 20 mM EDTA: 29fold increase in the specific activity [Ramesh 1980a]
Inhibitors (-) in Macaca radiata: aminopterin [Ramesh 1980a]; D-cycloserine [Ramesh 1980a]; Dichloromethotrexate [Ramesh 1980a]; dihydrofolate [Ramesh 1980a]; glycine [Ramesh 1980a]; methotrexate [Ramesh 1980a]; inhibition kinetics [Ramesh 1980a]; tetrahydrofolate derivatives [Ramesh 1980a]; Cibacron blue F3GA (reversible by dialysis) [Ramesh 1980b]
KM in Macaca radiata: allosteric kinetics [Ramesh 1980a]
Specific activity in Macaca radiata: 3.4 µmol/min/mg [Ramesh 1980a]
Localisation in Macaca radiata: cytoplasm (75% of the enzyme activity) [Ramesh 1980a]; microsome (3% of the enzyme activity) [Ramesh 1980a]; mitochondrion (5% of the enzyme activity) [Ramesh 1980a]
Source tissue in Macaca radiata: brain [Ramesh 1980a]; kidney [Ramesh 1980a]; distribution [Ramesh 1980a]; pancreas [Ramesh 1980a]; skeletal muscle [Ramesh 1980a]
Subunits in Macaca radiata: homotetramer (4 * 52000, SDS-PAGE) [Ramesh 1980a]
Molecular weight in Macaca radiata: 52000 Da (4 * 52000, SDS-PAGE) [Ramesh 1980a]; 208000 Da (gel filtration) [Ramesh 1980a]
pH optimum in Macaca radiata: pI: 4.2 [Ramesh 1980a]; 7.4 [Ramesh 1980a]
Temperature optimum in Macaca radiata: 60 °C [Ramesh 1980a]
Thermal stability in Macaca radiata: L-serine protects against thermal inactivation [Ramesh 1980a]; enzyme-antibody complex more stable to elevated temperatures than free enzyme, allosteric effectors fail to protect free enzyme [Ramesh 1980a]; 50 °C (20 min stable) [Ramesh 1980a]; 65 °C (85% loss of activity after 20 min) [Ramesh 1980a]; 70 °C (complete loss of activity after 6 min, enzyme-antibody complex: 30% loss of activity after 20 min) [Ramesh 1980a]
Stability in Macaca radiata: 2-mercaptoethanol stabilizes [Ramesh 1980a]; DTT stabilizes [Ramesh 1980a]; EDTA stabilizes [Ramesh 1980a]; pyridoxal 5'-phosphate stabilizes [Ramesh 1980a]
Storage in Macaca radiata: -20°C, 6-8 months in the presence of pyridoxal 5'-phosphate, 2-mercaptoethanol, DTT and EDTA [Ramesh 1980a]; 0°C, at least 2 months in the presence of pyridoxal 5'-phosphate, 2-mercaptoethanol, DTT and EDTA [Ramesh 1980a]
Purification in Macaca radiata: heat-denaturation omitted [Ramesh 1980a]

Protein in Hyphomicrobium methylovorum: strain GM2, a glycine resistant mutant derived from strain KM146 [Miyazaki 1987a]; studied in [Miyazaki 1987b]
Natural substrates and products in Hyphomicrobium methylovorum: L-serine + tetrahydrofolate -> glycine + 5,10-methylenetetrahydrofolate + H2O (key enzyme of serine pathway for assimilation of C1-compounds) [Miyazaki 1987a, Miyazaki 1987b]
Substrates and products in Hyphomicrobium methylovorum: L-serine + tetrahydrofolate <=> glycine + 5,10-methylenetetrahydrofolate + H2O [Miyazaki 1987a, Miyazaki 1987b]; no: D-serine [Miyazaki 1987b]; no: D-threonine [Miyazaki 1987b]
Cofactors in Hyphomicrobium methylovorum: pyridoxal 5'-phosphate (2 mol per mol enzyme) [Miyazaki 1987a]; tetrahydrofolate (requirement with L-serine or L-2-methylserine as substrate) [Miyazaki 1987a, Miyazaki 1987b]
Inhibitors (-) in Hyphomicrobium methylovorum: 1,10-phenanthroline [Miyazaki 1987a]; 2,2'-dipyridyl [Miyazaki 1987a]; 5,5-dithiobis(2-nitrobenzoic acid) [Miyazaki 1987a]; Ag+ (strong) [Miyazaki 1987a]; Cu2+ (strong) [Miyazaki 1987a]; D-cycloserine [Miyazaki 1987a, Miyazaki 1987b]; Hg2+ (strong) [Miyazaki 1987a]; KCl [Miyazaki 1987a]; KCN [Miyazaki 1987a]; LiCl [Miyazaki 1987a]; not: EDTA [Miyazaki 1987a]; NaCl [Miyazaki 1987a]; NaF [Miyazaki 1987a]; NH2OH [Miyazaki 1987a]; Pb2+ (strong) [Miyazaki 1987a]; PCMB (strong) [Miyazaki 1987a]; Penicillamine [Miyazaki 1987a]; phenylhydrazine (partially reversible by pyridoxal 5'-phosphate) [Miyazaki 1987a]; Semicarbazide [Miyazaki 1987a]; Sodium borohydride [Miyazaki 1987a]; beta-chloroalanine (suicide substrate) [Miyazaki 1987b]
KM in Hyphomicrobium methylovorum: 0.04-0.046 mM for tetrahydrofolate (glycine) [Miyazaki 1987a]
Specific activity in Hyphomicrobium methylovorum: 7.9 µmol/min/mg (serine synthesis) [Miyazaki 1987a]
Subunits in Hyphomicrobium methylovorum: dimer (2 * 48000, SDS-PAGE) [Miyazaki 1987a]
Molecular weight in Hyphomicrobium methylovorum: 48000 Da (2 * 48000, SDS-PAGE) [Miyazaki 1987a]; 80000 Da (HPLC gel filtration) [Miyazaki 1987a]; 98000 Da (gel filtration) [Miyazaki 1987a]
pH optimum in Hyphomicrobium methylovorum: 7.5-8 (3-phenylserine degradation) [Miyazaki 1987a]; 8 (serine synthesis) [Miyazaki 1987a]
pH range in Hyphomicrobium methylovorum: 7-9 (serine synthesis: about 80% of maximal activity at pH 7.0 and 9.0) [Miyazaki 1987a]; 7.2-8.6 (3-phenylserine degradation: about half-maximal activity at pH 7.2 and 8.6) [Miyazaki 1987a]
Temperature optimum in Hyphomicrobium methylovorum: 37 °C (serine synthesis) [Miyazaki 1987a]; 37-40 °C (3-phenylserine degradation) [Miyazaki 1987a]
Temperature range in Hyphomicrobium methylovorum: 29-42 °C (serine synthesis, about half-maximal activity at 28.5°C and 90% of maximal activity at 42°C) [Miyazaki 1987a]; 30-42 °C (2-phenylserine degradation, about half-maximal activity at 29.5°C and 80% of maximal activity at 42°C) [Miyazaki 1987a]
pH stability in Hyphomicrobium methylovorum: 6-7.5 (stable) [Miyazaki 1987a]
Thermal stability in Hyphomicrobium methylovorum: 40 °C (below, at least 10 min stable) [Miyazaki 1987a]; 45 °C (above, rapid loss of activity) [Miyazaki 1987a]

Protein in Saccharomyces cerevisiae: studied in [Nakamura 1973, Schirch 1982, Appaji Rao 2000, Saint-Marc 2015]
Natural substrates and products in Saccharomyces cerevisiae: L-serine + tetrahydrofolate -> glycine + 5,10-methylenetetrahydrofolate + H2O (key enzyme of serine pathway for assimilation of C1-compounds) [Nakamura 1973]; L-serine + tetrahydrofolate -> glycine + 5,10-methylenetetrahydrofolate + H2O [Schirch 1982]; L-serine + tetrahydrofolate -> glycine + 5,10-methylenetetrahydrofolate + H2O (enzyme plays a pivotal role in channelling metabolites between amino acid and nucleotide metabolism) [Appaji Rao 2000]; 5,10-methylenetetrahydrofolate + glycine + H2O <=> tetrahydrofolate + L-serine [Saint-Marc 2015]; tetrahydrofolate + L-serine <=> 5,10-methylenetetrahydrofolate + glycine + H2O [Saint-Marc 2015]
Substrates and products in Saccharomyces cerevisiae: L-serine + tetrahydrofolate -> glycine + 5,10-methylenetetrahydrofolate + H2O [Nakamura 1973, Appaji Rao 2000]; alpha-methylserine + tetrahydrofolate -> D-alanine + 5,10-methylenetetrahydrofolate [Schirch 1982, Appaji Rao 2000]
Cofactors in Saccharomyces cerevisiae: pyridoxal 5'-phosphate [Nakamura 1973, Schirch 1982, Saint-Marc 2015]; tetrahydrofolate (requirement with L-serine or L-2-methylserine as substrate) [Nakamura 1973, Schirch 1982]; pyridoxal 5'-phosphate (one mol/subunit bound to the epsilon-amino group of lysine) [Appaji Rao 2000]; pyridoxal 5'-phosphate (important role in maintaining the structural integrity of the enzyme by preventing the dissociation of the enzyme into subunits, in addition to its function in catalysis) [Appaji Rao 2000]
Metals and ions in Saccharomyces cerevisiae: Ca2+ (activation at 0.5-10 mM) [Nakamura 1973]; Mg2+ (activation at 0.5-10 mM) [Nakamura 1973]; Mn2+ (activation at 0.5-10 mM) [Nakamura 1973]
Inhibitors (-) in Saccharomyces cerevisiae: not: EDTA; not: purine nucleoside mono-, di- and triphosphates [Nakamura 1973]; L-methionine [Schirch 1982]; S-adenosyl-L-methionine [Schirch 1982]; 4-chloro-L-threonine [Appaji Rao 2000]; beta-trifluoroallothreonine [Appaji Rao 2000]; beta-trifluorothreonine [Appaji Rao 2000]; substituted hydroxylamine derivates [Appaji Rao 2000]; sulfonyl fluoride triazine derivates [Appaji Rao 2000]; Thiosemicarbazide [Appaji Rao 2000]
KM in Saccharomyces cerevisiae: 0.15-0.9 mM for L-serine [Nakamura 1973]
Function in Saccharomyces cerevisiae: metabolism (Shm2 is a key enzyme at the crossing point between purine, methionine and folate metabolism) [Saint-Marc 2015]
Expression in Saccharomyces cerevisiae: up-regulated (5-amino-4-imidazole carboxamide ribonucleotide 5'-phosphate stimulates the transcriptional expression of the enzyme) [Saint-Marc 2015]
Localisation in Saccharomyces cerevisiae: cytoplasm [Schirch 1982, Appaji Rao 2000]; mitochondrion [Schirch 1982, Appaji Rao 2000]
Post-translational modification in Saccharomyces cerevisiae: side-chain modification (in addition to the lysine residue involved in Schiff base formation with the PLP, other residues like arginine, histidine, cysteine and tryptophan essential for catalysis, review) [Appaji Rao 2000]
Subunits in Saccharomyces cerevisiae: homotetramer [Schirch 1982]; dimer [Appaji Rao 2000]; homotetramer (actually a dimer of dimers) [Appaji Rao 2000]
Molecular weight in Saccharomyces cerevisiae: 180000-200000 Da (gel filtration, sucrose density gradient centrifugation) [Nakamura 1973]
pH optimum in Saccharomyces cerevisiae: 8-9.5 [Nakamura 1973]
Thermal stability in Saccharomyces cerevisiae: glycerol, 30% v/v, enhances thermal stability [Nakamura 1973]; 55 °C (t1/2: about 2 min, glycerol stabilizes) [Nakamura 1973]
Stability in Saccharomyces cerevisiae: DTT stabilizes [Nakamura 1973]; pyridoxal 5'-phosphate stabilizes [Nakamura 1973]
Storage in Saccharomyces cerevisiae: -10°C, 50% loss of activity in 10 h [Nakamura 1973]; 4°C, 50% loss of activity in 10 h [Nakamura 1973]; frozen, up to a month in the presence of 30% v/v glycerol [Nakamura 1973]; glycerol, 30% v/v, enhances thermal stability [Nakamura 1973]
Application in Saccharomyces cerevisiae: medicine (enzyme is a potential target for cancer chemotherapy) [Appaji Rao 2000]
Names used in Saccharomyces cerevisiae: serine hydroxymethyltransferase [Saint-Marc 2015]; SHM2 [Saint-Marc 2015]

Protein in Mycobacterium tuberculosis: glyA2 (P9WGI7), glyA1 (P9WGI9) [Chaturvedi 2003]; glyA1 (P9WGI9) (gene glyA1) [Milano 2015]
Natural substrates and products in Mycobacterium tuberculosis: 5,10-methylenetetrahydrofolate + glycine + H2O <=> tetrahydrofolate + L-serine [Milano 2015]
Substrates and products in Mycobacterium tuberculosis: SHM1 does not undergo half-transamination reaction with D-Ala resulting in the formation of the apoenzyme [Chaturvedi 2003]; SHM2 does not undergo half-transamination reaction with D-Ala resulting in the formation of the apoenzyme [Chaturvedi 2003]; tetrahydrofolate + L-Ser <=> 5,10-methylenetetrahydrofolate + glycine [Chaturvedi 2003]
Cofactors in Mycobacterium tuberculosis: pyridoxal 5'-phosphate (SHM1 contains 1 mol per mol of enzyme dimer) [Chaturvedi 2003]; pyridoxal 5'-phosphate (SHM2 contains 2 mol per mol of enzyme dimer) [Chaturvedi 2003]; 5,10-methylenetetrahydrofolate [Milano 2015]; pyridoxal 5'-phosphate (dependent on) [Milano 2015]; tetrahydrofolate [Milano 2015]
Function in Mycobacterium tuberculosis: evolution (SHMT is a ubiquitous enzyme and its sequence and structure were conserved during divergent evolution. SHMT belongs to the fold type-I superfamily of PLP-dependent enzymes, a very complex group of proteins arising from an intricate evolutionary process) [Milano 2015]; analysis of buried water clusters in the inner region of the SHMT dimers using the enzyme crystal structure, PDB 3H7F, molecular dynamics, overview [Milano 2015]; physiological function (SHMTs are an important group of pyridoxal-5'-phosphate-dependent enzymes that catalyze the reversible conversion of L-serine and tetrahydropteroylglutamate to glycine and 5,10-methylenetetrahydropteroylglutamate. The enzyme plays a central role in one-carbon unit metabolism. SHMT also catalyzes the H4PteGlu-independent cleavage of many 3-hydroxyamino acids and the decarboxylation of aminomalonate, at rates similar to that of H4PteGlu-dependent serine cleavage) [Milano 2015]
Subunits in Mycobacterium tuberculosis: dimer (2 * 45000, SHM1, SDS-PAGE) [Chaturvedi 2003]; dimer (2 * 45500, SHM2, SDS-PAGE) [Chaturvedi 2003]; dimer (analysis of buried water clusters in the inner region of the SHMT dimers using the enzyme crystal structure, molecular dynamics, overview) [Milano 2015]
Molecular weight in Mycobacterium tuberculosis: 45000 Da (2 * 45000, SHM1, SDS-PAGE) [Chaturvedi 2003]; 45500 Da (2 * 45500, SHM2, SDS-PAGE) [Chaturvedi 2003]; 87100 Da (SHM2, gel filtration) [Chaturvedi 2003]; 91200 Da (SHM1, gel filtration) [Chaturvedi 2003]
pH stability in Mycobacterium tuberculosis: 8 (transition of SHM2 is between pH 6.5 and 11 and centered at about pH 8.0) [Chaturvedi 2003]; 9 (native SHM2 dimer dissociates into monomer) [Chaturvedi 2003]; 9.25 (transition of SHM1 is between pH 8 and 11 and centered at about pH 9.25) [Chaturvedi 2003]; 10.5 (resistant to alkaline denaturation up to, SHM1) [Chaturvedi 2003]
Thermal stability in Mycobacterium tuberculosis: 60 °C (transition temperature of SHM1) [Chaturvedi 2003]; 69 °C (transition temperature of SHM1) [Chaturvedi 2003]
Stability in Mycobacterium tuberculosis: guanidinium chloride-induced two-step unfolding of SHM1 with the first step being dissociation of dimer into apomonomer at low denaturant concentrations followed by unfolding of the stabilized monomer at higher denaturant concentrations, SHM1 [Chaturvedi 2003]; guanidinium chloride-induced two-step unfolding of SHM1 with the first step being dissociation of dimer into apomonomer at low denaturant concentrations followed by unfolding of the stabilized monomer at higher denaturant concentrations, SHM2 [Chaturvedi 2003]; urea-induced two-step unfolding of SHM1 with the first step being dissociation of dimer into apomonomer at low denaturant concentrations followed by unfolding of the stabilized monomer at higher denaturant concentrations. The enzyme-bound pyridoxal 5'-phosphate gets dissociated from the enzyme on treatment with about 1.25 M urea, SHM1 [Chaturvedi 2003]; urea-induced two-step unfolding of SHM1 with the first step being dissociation of dimer into apomonomer at low denaturant concentrations followed by unfolding of the stabilized monomer at higher denaturant concentrations. The enzyme-bound pyridoxal 5'-phosphate gets dissociated from the enzyme on treatment with about 1.25 M urea, SHM2 [Chaturvedi 2003]
Cloning in Mycobacterium tuberculosis: SHM1 [Chaturvedi 2003]; SHM2 [Chaturvedi 2003]
Purification in Mycobacterium tuberculosis: SHM1 [Chaturvedi 2003]; SHM2 [Chaturvedi 2003]
Application in Mycobacterium tuberculosis: drug development (the enzyme represents a potential target for chemotherapeutics) [Milano 2015]
Names used in Mycobacterium tuberculosis: glycine hydroxymethyltransferrase [Chaturvedi 2003]; serine hydroxymethyltransferase [Chaturvedi 2003, Milano 2015]; SHM1 [Chaturvedi 2003]; SHM2 [Chaturvedi 2003]; SHMT1 [Chaturvedi 2003]; SHMT2 [Chaturvedi 2003]; SHMT [Milano 2015]

Protein in Arabidopsis thaliana: C24 [Moreno 2005]; studied in [Goyer 2005, Jamai 2009, Engel 2011]; SHM3 (Q94JQ3) (ecotype Columbia) [Zhang 2010]
Natural substrates and products in Arabidopsis thaliana: SHMT1 functions in the photorespiratory pathway and plays a critical role in controlling the cell damage provoked by abiotic stresses such as high light and salt and in restricting pathogen induced cell death [Moreno 2005]; 5,10-methylenetetrahydrofolate + glycine + H2O <=> tetrahydrofolate + L-serine [Zhang 2010]
Substrates and products in Arabidopsis thaliana: L-serine + tetrahydrofolate -> glycine + 5,10-methylenetetrahydrofolate + H2O [Goyer 2005, Jamai 2009]; 5,10-methylenetetrahydrofolate + glycine + H2O <=> tetrahydrofolate + L-serine (product: i.e. tetrahydropteroylglutamate, tetrahydropteroylglutamates with more than one glutamate residue are poor substrates and competitive inhibitors, overview) [Zhang 2010]
Cofactors in Arabidopsis thaliana: pyridoxal 5'-phosphate (dependent on) [Zhang 2010]
Inhibitors (-) in Arabidopsis thaliana: 5-formyltetrahydrofolate (can inhibit SHMT in vivo and thereby influence glycine pool size, can accumulate glycine in both wild-type and 5-CHO-THF cycloligase mutant) [Goyer 2005]; model of uncompetitive substrate inhibition using tetrahydropteroylglutamates with different numbers of glutamate residues, overview [Zhang 2010]; tetrahydropteroylglutamate [Zhang 2010]
Ki in Arabidopsis thaliana: 0.085 mM for tetrahydropteroylglutamate (pH 8.5, temperature not specified in the publication, recombinant AtSHMT3) [Zhang 2010]
KM in Arabidopsis thaliana: 0.2177 mM for tetrahydrofolate (pH 8.5, temperature not specified in the publication, recombinant AtSHMT3) [Zhang 2010]
kcat in Arabidopsis thaliana: 15.8 s-1 for tetrahydrofolate (pH 8.5, temperature not specified in the publication, recombinant AtSHMT3) [Zhang 2010]
kcat/KM in Arabidopsis thaliana: 70 mM-1 s-1 for tetrahydrofolate (pH 8.5, temperature not specified in the publication, recombinant AtSHMT3) [Zhang 2010]
Function in Arabidopsis thaliana: physiological function (the mitochondrial SHMT is required for photorespiration) [Jamai 2009]; physiological function (in plastids, SHMTs are thought to catalytically direct the hydroxymethyl moiety of serine into the metabolic network of H4PteGlun-bound one-carbon units) [Zhang 2010]; malfunction (a shm1 null mutant requires CO2-enriched air to inhibit photorespiration, while a shm2 null mutant does not show any visible impairment, a double-null mutant cannot survive in CO2-enriched air. Residual SHM activity is undetectably low in purified leaf mesophyll mitochondria of the shm1 mutant. In roots, the knockout of SHM1 does not reduce total SHM activity, whereas the knockout of SHM2 significantly lowers total SHM activity) [Engel 2011]; kinetic properties of SHM2 might render this enzyme unsuitable for the high-folate conditions of photorespiring mesophyll mitochondria [Engel 2011]; physiological function (serine hydroxymethyltransferases are important enzymes of cellular one-carbon metabolism and are essential for the photorespiratory glycine-into-serine conversion in leaf mesophyll mitochondria. SHM1 is the photorespiratory isozyme. Due to exclusion of SHM2 from the photorespiratory environment of mesophyll mitochondria, SHM2 cannot substitute for SHM1 in photorespiratory metabolism. SHM1 and SHM2 operate in a redundant manner in one-carbon metabolism of nonphotorespiring cells with a high demand of one-carbon units, e.g. during lignification of vascular cells, detailed overview) [Engel 2011]
Expression in Arabidopsis thaliana: up-regulated (in mitochondria, ferredoxin-dependent glutamate synthase interacts physically with SHMT1, and this interaction is necessary for photorespiratory SHMT activity) [Jamai 2009]
Localisation in Arabidopsis thaliana: mitochondrion [Goyer 2005, Jamai 2009, Engel 2011]; chloroplast (AtSHMT3) [Zhang 2010]
Source tissue in Arabidopsis thaliana: leaf [Goyer 2005, Jamai 2009]; flower [Zhang 2010]; rosette leaf [Zhang 2010]; seed (germinated, high expression level of AtSHMT3) [Zhang 2010]; seedling [Zhang 2010]; silique [Zhang 2010]; leaf (mesophyll) [Engel 2011]; cellular distribution of SHM1 and SHM2, detailed overview [Engel 2011]; root (dominance of the SHM2 over SHM1 transcripts in roots) [Engel 2011]; vascular tissue (protoxylem and/or adjacent cells, SHM1 and SHM2) [Engel 2011]
Variants in Arabidopsis thaliana: 5-CHO-THF cycloligase mutant, doubled leaf 5-formyltetrahydrofolate level, little impact on SHMT activity, but glycine content of mutant leaves is 19fold higher than the wild-type, also a small accumulation of serine in the mutant relative to the wild-type [Goyer 2005]
pH optimum in Arabidopsis thaliana: 8.5 (assay at) [Zhang 2010]
Cloning in Arabidopsis thaliana: phylogenetic analysis, expression in Escherichia coli strain Rosetta, transient expression of EGFP-tagged full-length AtSHMT3 in Arabidopsis thaliana leaf protoplasts [Zhang 2010]
Names used in Arabidopsis thaliana: SHMT1 [Moreno 2005, Jamai 2009]; serine hydroxymethyltransferase [Goyer 2005, Zhang 2010, Engel 2011]; SHMT [Goyer 2005, Zhang 2010]; serine hydroxymethyltransferase 1 [Jamai 2009]; AtSHMT3 [Zhang 2010]; SHM1 [Engel 2011]; SHM2 [Engel 2011]

Protein in Euglena gracilis: studied in [Sakamoto 1991, Sakamoto 1996]
Substrates and products in Euglena gracilis: L-serine + tetrahydrofolate <=> glycine + 5,10-methylenetetrahydrofolate + H2O [Sakamoto 1991]; no: D-serine [Sakamoto 1991, Sakamoto 1996]; no: D-allothreonine [Sakamoto 1991, Sakamoto 1996]; no: D-threonine [Sakamoto 1991, Sakamoto 1996]; L-serine + tetrahydrofolate -> glycine + 5,10-methylenetetrahydrofolate + H2O [Sakamoto 1996]
Cofactors in Euglena gracilis: pyridoxal 5'-phosphate (2 mol per mol enzyme) [Sakamoto 1991, Sakamoto 1996]; tetrahydrofolate (requirement with L-serine or L-2-methylserine as substrate) [Sakamoto 1991, Sakamoto 1996]
Inhibitors (-) in Euglena gracilis: 2-aminoalanine [Sakamoto 1991]; 2-mercaptopropionic acid [Sakamoto 1991]; glycine [Sakamoto 1991, Sakamoto 1996]; L-alanine [Sakamoto 1991, Sakamoto 1996]; L-amino acids [Sakamoto 1991, Sakamoto 1996]; L-cysteine [Sakamoto 1991, Sakamoto 1996]; L-serine [Sakamoto 1991, Sakamoto 1996]; not: ethanolamine, ethylenediamine; not: valine, leucine, glutamic acid, 3-hydroxybutyric acid [Sakamoto 1991]; beta-Alanine [Sakamoto 1996]; L-alpha,beta-diaminopropionic acid [Sakamoto 1996]; L-methionine (not) [Sakamoto 1996]; not: valine, leucine, glutamic acid, 3-hydroxybutyric acid [Sakamoto 1996]
Ki in Euglena gracilis: 0.3 mM for L-cysteine [Sakamoto 1991]; 1.3 mM for 2-aminoalanine [Sakamoto 1991]; 2.8 mM for L-serine [Sakamoto 1991]; 3 mM for glycine [Sakamoto 1991]
KM in Euglena gracilis: 25 mM for L-serine [Sakamoto 1991]; 0.15-0.9 mM for L-serine [Sakamoto 1996]; 65.3 mM for L-serine [Sakamoto 1996]
Specific activity in Euglena gracilis: 2.55 µmol/min/mg [Sakamoto 1991]; 0.048 µmol/min/mg (reaction of L-serine) [Sakamoto 1996]; 0.15 µmol/min/mg (reaction of L-threonine) [Sakamoto 1996]; 1.388 µmol/min/mg (reaction of L-allothreonine) [Sakamoto 1996]
Localisation in Euglena gracilis: cytoplasm [Sakamoto 1991, Sakamoto 1996]; chloroplast [Sakamoto 1996]; mitochondrion [Sakamoto 1996]
Subunits in Euglena gracilis: dimer (2 * 45000, SDS-PAGE) [Sakamoto 1991]; dimer (2 * 44000, SDS-PAGE) [Sakamoto 1996]
Molecular weight in Euglena gracilis: 45000 Da (2 * 45000, SDS-PAGE) [Sakamoto 1991]; 90000 Da (gel filtration) [Sakamoto 1991]; 44000 Da (2 * 44000, SDS-PAGE) [Sakamoto 1996]; 88000 Da (gel filtration) [Sakamoto 1996]
pH optimum in Euglena gracilis: 6.8 [Sakamoto 1991, Sakamoto 1996]
Purification in Euglena gracilis: affinity chromatography on L-adsorbent [Sakamoto 1991]

References:
[Ramesh 1980a] Ramesh, K.S.; Rao, N.A. Purification and physicochemical, kinetic and immunological properties of allosteric serine hydroxymethyltransferase from monkey liver (1980), Biochem. J., 187, 623-636.
[Ramesh 1980b] Ramesh, K.S.; Rao, N.A. Inhibition of monkey liver serine hydroxymethyltransferase by Cibacron Blue 3G-A (1980), Biochem. J., 187, 249-252.
[Sakamoto 1991] Sakamoto, M.; Masuda, T.; Yanagimoto, Y.; Nakano, Y.; Kitaoka, S. Purification and characterization of cytosolic serine hydroxymethyltransferase from Euglena gracilis z (1991), Agric. Biol. Chem., 55, 2243-2249.
[Miyazaki 1987a] Miyazaki, S.S.; Toki, S.; Izumi, Y.; Yamada, H. Purification and characterization of a serine hydroxymethyltransferase from an obligate methylotroph, Hyphomicrobium methylovorum GM2 (1987), Eur. J. Biochem., 162, 533-540.
[Miyazaki 1987b] Miyazaki, S.S.; Toki, S.; Izumi, Y.; Yamada, H. Futher characterization of serine hydroxymethyltransferase from a serine-producing methylotroph, Hyphomicrobium methylovorum (1987), Agric. Biol. Chem., 51, 2587-2589.
[Nakamura 1973] Nakamura, K.D.; Trewyn, R.W.; Parks, L.W. Purification and characterization of serine transhydroxy-methylase from Saccharomyces cerevisiae (1973), Biochim. Biophys. Acta, 327, 328-335.
[Schirch 1982] Schirch, L. Serine hydroxymethyltransferase (1982), Adv. Enzymol. Relat. Areas Mol. Biol., 53, 83-112.
[Appaji Rao 2000] Appaji Rao, N.; Talwar, R.; Savithri, H.S. Molecular organization, catalytic mechanism and function of serine hydroxymethyltransferase - a potential target for cancer chemotherapy (2000), Int. J. Biochem. Cell Biol., 32, 405-416.
[Sakamoto 1996] Sakamoto, M.; Masuda, T.; Yanagimoto, Y.; Nakano, Y.; Kitaoka, S.; Tanigawa, Y. Purification and characterization of serine hydroxymethyltransferase from mitochondria of Euglena gracilis z (1996), Biosci. Biotechnol. Biochem., 60, 1941-1944.
[Chaturvedi 2003] Chaturvedi, S.; Bhakuni, V. Unusual structural, functional, and stability properties of serine hydroxymethyltransferase from Mycobacterium tuberculosis (2003), J. Biol. Chem., 278, 40793-40805.
[Moreno 2005] Moreno, J.I.; Martin, R.; Castresana, C. Arabidopsis SHMT1, a serine hydroxymethyltransferase that functions in the photorespiratory pathway influences resistance to biotic and abiotic stress (2005), Plant J., 41, 451-463.
[Goyer 2005] Goyer, A.; Collakova, E.; Diaz de la Garza, R.; Quinlivan, E.P.; Williamson, J.; Gregory, J.F., 3rd; Shachar-Hill, Y.; Hanson, A.D. 5-Formyltetrahydrofolate is an inhibitory but well tolerated metabolite in Arabidopsis leaves (2005), J. Biol. Chem., 280, 26137-26142.
[Chang 2006] Chang, W.N.; Tsai, J.N.; Chen, B.H.; Fu, T.F. Cloning, expression, purification, and characterization of zebrafish cytosolic serine hydroxymethyltransferase (2006), Protein Expr. Purif., 46, 212-220.
[Chang 2007] Chang, W.N.; Tsai, J.N.; Chen, B.H.; Huang, H.S.; Fu, T.F. Serine hydroxymethyltransferase isoforms are differentially inhibited by leucovorin: characterization and comparison of recombinant zebrafish serine hydroxymethyltransferases (2007), Drug Metab. Dispos., 35, 2127-2137.
[Jamai 2009] Jamai, A.; Salome, P.A.; Schilling, S.H.; Weber, A.P.; McClung, C.R. Arabidopsis photorespiratory serine hydroxymethyltransferase activity requires the mitochondrial accumulation of ferredoxin-dependent glutamate synthase (2009), Plant Cell, 21, 595-606.
[Zhang 2010] Zhang, Y.; Sun, K.; Sandoval, F.J.; Santiago, K.; Roje, S. One-carbon metabolism in plants: characterization of a plastid serine hydroxymethyltransferase (2010), Biochem. J., 430, 97-105.
[Engel 2011] Engel, N.; Ewald, R.; Gupta, K.J.; Zrenner, R.; Hagemann, M.; Bauwe, H. The presequence of Arabidopsis serine hydroxymethyltransferase SHM2 selectively prevents import into mesophyll mitochondria (2011), Plant Physiol., 157, 1711-1720.
[Milano 2015] Milano, T.; Di Salvo, M.L.; Angelaccio, S.; Pascarella, S. Conserved water molecules in bacterial serine hydroxymethyltransferases (2015), Protein Eng. Des. Sel., 28, 415-426.
[Saint-Marc 2015] Saint-Marc, C.; Huerlimann, H.C.; Daignan-Fornier, B.; Pinson, B. Serine hydroxymethyltransferase a key player connecting purine, folate and methionine metabolism in Saccharomyces cerevisiae (2015), Curr. Genet., 61, 633-640 .